N(alpha)-formyl-L-methionyl-L-serine + H2O = N(alpha)-formyl-L-methionine + L-serine
Rhea reaction RHEA:83499

Participants:
- N(alpha)-formyl-L-methionyl-L-serine [N-formyl-L-methionyl-L-serinate]: CHEBI:233103; formula C9H15N2O5S, charge -1; SMILES CSCC[C@H](NC=O)C(=O)N[C@@H](CO)C(=O)[O-]
- H2O [water]: CHEBI:15377; formula H2O, charge 0; SMILES O
- N(alpha)-formyl-L-methionine [N-formyl-L-methioninate]: CHEBI:57809; formula C6H10NO3S, charge -1; SMILES CSCC[C@H](NC=O)C(=O)[O-]
- L-serine [L-serine zwitterion]: CHEBI:33384; formula C3H7NO3, charge 0; SMILES [NH3+][C@@H](CO)C(=O)[O-]
Reaction SMILES (left to right): [H]C(=O)N[C@@H](CCSC)C(=O)N[C@@H](CO)C(=O)[O-].[H]O[H]>>[H]C(=O)N[C@@H](CCSC)C(=O)[O-].[NH3+][C@@H](CO)C(=O)[O-]
Status: approved, chemically balanced.

Enzymes curated in Swiss-Prot (6 proteins, 6 organisms):
- Rattus norvegicus (Rat): Apeh, Acylamino-acid-releasing enzyme (P13676; physiological direction left-to-right; experimental; PMID:15938642)
- Bos taurus (Bovine): APEH, Acylamino-acid-releasing enzyme (P80227; physiological direction left-to-right; by similarity)
- Homo sapiens (Human): APEH, Acylamino-acid-releasing enzyme (P13798; physiological direction left-to-right; by similarity)
- Mus musculus (Mouse): Apeh, Acylamino-acid-releasing enzyme (Q8R146; physiological direction left-to-right; by similarity)
- Oryctolagus cuniculus (Rabbit): APEH, Acylamino-acid-releasing enzyme (P25154; physiological direction left-to-right; by similarity)
- Sus scrofa (Pig): APEH, Acylamino-acid-releasing enzyme (P19205; physiological direction left-to-right; by similarity)

Literature: PMID:15938642
